ZNF274: pathway-derived functional interactions
Reactome functional interaction network. Organism: Homo sapiens.

- ZNF274 acts on [activation] MAPK10, MAPK8, MAPK9, TP53.
- ZNF274 acts on [expression control] ABL1, AJUBA, BAZ1A, BRMS1L, CBFA2T2, MAPK1, MBIP, NEDD8, STRN3, ZEB2, ZNF177, ZNF280A, ZNF280B, ZNF300, ZNF426, ZNF454, ZNF501, ZNF502, ZNF514, ZNF555, ZNF572, ZNF595, ZNF699, ZNF718, ZSCAN18.
- ZNF274 is acted on by [activation] ADAM17, APH1A, APH1B, NCSTN, PSEN1, PSENEN.
- ZNF274 is functionally linked, without direction, to [same complex, shared input] BDNF, NGF, NGFR, SORT1, TRAF6.